# Balstilimab (USAN/INN)
KEGG drug D11820

Properties
- Formula: C6336H9764N1704O1990S44
- Exact mass: 142970.2929
- Mol weight: 143058.49
- Type: Peptide Monoclonal antibody
- Sequence: (Heavy chain) QVQLVESGGG VVQPGRSLRL SCAASGFTFS SYGMHWVRQA PGKGLEWVAV IWYDGSNKYY ADSVKGRFTI SRDNSKNTLY LQMNSLRAED TAVYYCASNG DHWGQGTLVT VSSASTKGPS VFPLAPCSRS TSESTAALGC LVKDYFPEPV TVSWNSGALT SGVHTFPAVL QSSGLYSLSS VVTVPSSSLG TKTYTCNVDH KPSNTKVDKR VESKYGPPCP PCPAPEFLGG PSVFLFPPKP KDTLMISRTP EVTCVVVDVS QEDPEVQFNW YVDGVEVHNA KTKPREEQFN STYRVVSVLT VLHQDWLNGK EYKCKVSNKG LPSSIEKTIS KAKGQPREPQ VYTLPPSQEE MTKNQVSLTC LVKGFYPSDI AVEWESNGQP ENNYKTTPPV LDSDGSFFLY SRLTVDKSRW QEGNVFSCSV MHEALHNHYT QKSLSLSLGK (Light chain) EIVMTQSPAT LSVSPGERAT LSCRASQSVS SNLAWYQQKP GQAPRLLIYG ASTRATGIPA RFSGSGSGTE FTLTISSLQS EDFAVYYCQQ YNNWPRTFGQ GTKVEIKRTV AAPSVFIFPP SDEQLKSGTA SVVCLLNNFY PREAKVQWKV DNALQSGNSQ ESVTEQDSKD STYSLSSTLT LSKADYEKHK VYACEVTHQG LSSPVTKSFN RGEC (Disulfide brige: H22-H96, H127-L214, H140-H196, H219-H'219, H222-H'222, H254-H314, H360-H418, H'22-H'96, H'127-L'214, H'140-H'196, H'254-H'314, H'360-H'418, L23-L88, L134-L194, L'23-L'88, L'134-L'194)

Efficacy
- Antineoplastic, Immune checkpoint inhibitor, Anti-PD-1 antibody

Targets
- PDCD1 (PD1, CD279)

Pathways of the targets
- Cell adhesion molecules (hsa04514)
- T cell receptor signaling pathway (hsa04660)
- PD-L1 expression and PD-1 checkpoint pathway in cancer (hsa05235)

Class
- Antineoplastic
- DG02938  Immune checkpoint inhibitor

Classification
- Drug groups > Antineoplastic > DG02938  Immune checkpoint inhibitor
- Target-based classification of drugs > Cell surface molecules and ligands > Other cell surface molecules > Immune checkpoints > PDCD1 (PD1, CD279)

Cross-references
- CAS: 2148321-77-9
- PubChem: 405226685
